Transport, extracellular in an organism that the file does not name
Subsystem of Published model iAN840m, a genome-scale metabolic model of an organism that the file does not name. It holds 55 reactions and 49 genes.
The model file names no subsystems; reactions are grouped by the subsystem or pathway that their identifiers have in BiGG, VMH, KEGG or MetaCyc, so a group may be only a fragment of its pathway.

1. acetaldehyde reversible transport
   Acetaldehyde_C2H4O [extra_organism] ⇌ Acetaldehyde_C2H4O [cytosol]
   Genes: gapfilled

2. N acetyl D mannosamine transport via PTS
   N Acetyl D mannosamine [extra_organism] + Phosphoenolpyruvate_C3H2O6P [cytosol] → N Acetyl D mannosamine 6 phosphate [cytosol] + Pyruvate_C3H3O3 [cytosol]
   Genes: manX1 and manY and manZ and ptsH and ptsI

3. pyruvate reversible transport via proton symport
   H_H [extra_organism] + Pyruvate_C3H3O3 [extra_organism] ⇌ H_H [cytosol] + Pyruvate_C3H3O3 [cytosol]
   Genes: gapfilled

4. acetate reversible transport via proton symport
   Acetate_C2H3O2 [extra_organism] + H_H [extra_organism] ⇌ Acetate_C2H3O2 [cytosol] + H_H [cytosol]
   Genes: gapfilled

5. L alanine reversible transport via proton symport
   L Alanine [extra_organism] + H_H [extra_organism] ⇌ L Alanine [cytosol] + H_H [cytosol]
   Genes: ansP3

6. choline transport via proton symport, reversible
   Choline_C5H14NO [extra_organism] + H_H [extra_organism] ⇌ Choline_C5H14NO [cytosol] + H_H [cytosol]
   Genes: betT2

7. D lactate transport via proton symport
   H_H [extra_organism] + D Lactate [extra_organism] ⇌ H_H [cytosol] + D Lactate [cytosol]
   Genes: ptsG

8. D serine transport via proton symport
   H_H [extra_organism] + D Serine [extra_organism] ⇌ H_H [cytosol] + D Serine [cytosol]
   Genes: ansP3 or cycA

9. ethanol reversible transport via proton symport
   Ethanol_C2H6O [extra_organism] + H_H [extra_organism] ⇌ Ethanol_C2H6O [cytosol] + H_H [cytosol]
   Genes: gapfilled

10. glycolate transport via proton symport, reversible
   Glycolate_C2H3O3 [extra_organism] + H_H [extra_organism] ⇌ Glycolate_C2H3O3 [cytosol] + H_H [cytosol]
   Genes: ptsG

11. glycine reversible transport via proton symport
   Glycine_C2H5NO2 [extra_organism] + H_H [extra_organism] ⇌ Glycine_C2H5NO2 [cytosol] + H_H [cytosol]
   Genes: ansP3 or cycA

12. Indole transport via proton symport, reversible
   H_H [extra_organism] + Indole_C8H7N [extra_organism] ⇌ H_H [cytosol] + Indole_C8H7N [cytosol]
   Genes: mtr

13. potassium reversible transport via proton symport
   H_H [extra_organism] + potassium_K [extra_organism] ⇌ H_H [cytosol] + potassium_K [cytosol]
   Genes: trkH

14. L lactate reversible transport via proton symport
   H_H [extra_organism] + L Lactate [extra_organism] ⇌ H_H [cytosol] + L Lactate [cytosol]
   Genes: ptsG

15. L lysine reversible transport via proton symport
   H_H [extra_organism] + L Lysine [extra_organism] ⇌ H_H [cytosol] + L Lysine [cytosol]
   Genes: lysP or ansP3

16. sodium proton antiporter (H:NA is 1:1)
   H_H [extra_organism] + Sodium_Na [cytosol] ⇌ H_H [cytosol] + Sodium_Na [extra_organism]
   Genes: chaA

17. phosphate reversible transport via symport
   H_H [extra_organism] + Phosphate_HO4P [extra_organism] ⇌ H_H [cytosol] + Phosphate_HO4P [cytosol]
   Genes: pitA

18. uracil transport in via proton symport, reversible
   H_H [extra_organism] + Uracil_C4H4N2O2 [extra_organism] ⇌ H_H [cytosol] + Uracil_C4H4N2O2 [cytosol]
   Genes: YP3918 or YP4014

19. Pantothenate sodium symporter
   Sodium_Na [extra_organism] + R Pantothenate [extra_organism] → Sodium_Na [cytosol] + R Pantothenate [cytosol]
   Genes: actP or panF or putP2 or putP4

20. Na+/Proline L symporter
   Sodium_Na [extra_organism] + L Proline [extra_organism] → Sodium_Na [cytosol] + L Proline [cytosol]
   Genes: actP or panF or putP2 or putP4

21. L serine via sodium symport
   Sodium_Na [extra_organism] + L Serine [extra_organism] → Sodium_Na [cytosol] + L Serine [cytosol]
   Genes: sdaC2 or sstT

22. L threonine via sodium symport
   Sodium_Na [extra_organism] + L Threonine [extra_organism] → Sodium_Na [cytosol] + L Threonine [cytosol]
   Genes: sstT

23. N acetylneuraminate proton symport
   N Acetylneuraminate [extra_organism] + H_H [extra_organism] → N Acetylneuraminate [cytosol] + H_H [cytosol]
   Genes: nanT

24. L aspartate transport in via proton symport
   L Aspartate [extra_organism] + H_H [extra_organism] → L Aspartate [cytosol] + H_H [cytosol]
   Genes: gltP

25. Aspartate transport via proton symport (2 H)
   L Aspartate [extra_organism] + 2 H_H [extra_organism] → L Aspartate [cytosol] + 2 H_H [cytosol]
   Genes: gltP

26. L asparate transport via proton symport (3 H)
   L Aspartate [extra_organism] + 3 H_H [extra_organism] → L Aspartate [cytosol] + 3 H_H [cytosol]
   Genes: dcuA

27. CO2 transporter via diffusion
   CO2_CO2 [extra_organism] ⇌ CO2_CO2 [cytosol]

28. Carnitine/butyrobetaine_antiporter
   L Carnitine [extra_organism] + gamma butyrobetaine [cytosol] → L Carnitine [cytosol] + gamma butyrobetaine [extra_organism]
   Genes: betT2

29. deoxyadenosine transport in via proton symport
   Deoxyadenosine_C10H13N5O3 [extra_organism] + H_H [extra_organism] → Deoxyadenosine_C10H13N5O3 [cytosol] + H_H [cytosol]
   Genes: nupC1 or nupC2

30. deoxycytidine transport in via proton symport
   Deoxycytidine_C9H13N3O4 [extra_organism] + H_H [extra_organism] → Deoxycytidine_C9H13N3O4 [cytosol] + H_H [cytosol]
   Genes: nupC1 or nupC2

31. deoxyuridine transport in via proton symport
   Deoxyuridine_C9H12N2O5 [extra_organism] + H_H [extra_organism] → Deoxyuridine_C9H12N2O5 [cytosol] + H_H [cytosol]
   Genes: nupC1 or nupC2

32. formate transport via diffusion
   Formate_CH1O2 [extra_organism] ⇌ Formate_CH1O2 [cytosol]
   Genes: focA

33. Fructose transport via PEP:Pyr PTS (f6p generating)
   D Fructose [extra_organism] + Phosphoenolpyruvate_C3H2O6P [cytosol] → D Fructose 6 phosphate [cytosol] + Pyruvate_C3H3O3 [cytosol]
   Genes: (fruA and fruB and ptsA) or (fruA and fruB and ptsI)

34. Fumarate transport via proton symport (2 H)
   Fumarate_C4H2O4 [extra_organism] + 2 H_H [extra_organism] → Fumarate_C4H2O4 [cytosol] + 2 H_H [cytosol]
   Genes: dctA

35. Fumarate transport via proton symport (3 H)
   Fumarate_C4H2O4 [extra_organism] + 3 H_H [extra_organism] → Fumarate_C4H2O4 [cytosol] + 3 H_H [cytosol]
   Genes: dcuA

36. Glyceraldehyde facilitated diffusion
   D Glyceraldehyde [extra_organism] ⇌ D Glyceraldehyde [cytosol]
   Genes: glpF

37. glycerol transport via channel
   Glycerol_C3H8O3 [cytosol] ⇌ Glycerol_C3H8O3 [extra_organism]
   Genes: glpF

38. Guanine_transport
   Guanine_C5H5N5O [extra_organism] ⇌ Guanine_C5H5N5O [cytosol]
   Genes: gapfilled

39. H2O transport via diffusion
   H2O_H2O [extra_organism] ⇌ H2O_H2O [cytosol]

40. Cob(1)alamin transport via ABC system, EC 3.6.3.33
   ATP_C10H12N5O13P3 [cytosol] + Cob I alamin [extra_organism] + H2O_H2O [cytosol] → ADP_C10H12N5O10P2 [cytosol] + Cob I alamin [cytosol] + H_H [cytosol] + Phosphate_HO4P [cytosol]
   Genes: btuB and btuC2 and btuD and fecB1

41. M diaminopimelic acid ABC transport
   meso 2 6 Diaminoheptanedioate [extra_organism] + ATP_C10H12N5O13P3 [cytosol] + H2O_H2O [cytosol] → meso 2 6 Diaminoheptanedioate [cytosol] + ADP_C10H12N5O10P2 [cytosol] + H_H [cytosol] + Phosphate_HO4P [cytosol]
   Genes: gapfilled

42. maltopentaose transport via ABC system
   ATP_C10H12N5O13P3 [cytosol] + H2O_H2O [cytosol] + Maltopentaose_C30H52O26 [extra_organism] → ADP_C10H12N5O10P2 [cytosol] + H_H [cytosol] + Maltopentaose_C30H52O26 [cytosol] + Phosphate_HO4P [cytosol]
   Genes: (YP3554 and malE2 and malF7 and malG7 and malF and malG and malK2) or (YP3554 and malE2 and malF7 and malE and malF and malG and malK2)

43. maltotetraose transport via ABC system, EC 3.6.3
   ATP_C10H12N5O13P3 [cytosol] + H2O_H2O [cytosol] + Maltotetraose_C24H42O21 [extra_organism] → ADP_C10H12N5O10P2 [cytosol] + H_H [cytosol] + Maltotetraose_C24H42O21 [cytosol] + Phosphate_HO4P [cytosol]
   Genes: (YP3554 and malE2 and malF7 and malG7 and malF and malG and malK2) or (YP3554 and malE2 and malF7 and malE and malF and malG and malK2)

44. Hypoxanthine_transport
   Hypoxanthine_C5H4N4O [extra_organism] ⇌ Hypoxanthine_C5H4N4O [cytosol]
   Genes: gapfilled

45. Malate transport via proton symport (2 H)
   2 H_H [extra_organism] + L Malate [extra_organism] → 2 H_H [cytosol] + L Malate [cytosol]
   Genes: dctA

46. Malate transport via proton symport (3 H)
   3 H_H [extra_organism] + L Malate [extra_organism] → 3 H_H [cytosol] + L Malate [cytosol]
   Genes: dcuA

47. melibiose transport in via symport
   H_H [extra_organism] + Melibiose_C12H22O11 [extra_organism] → H_H [cytosol] + Melibiose_C12H22O11 [cytosol]
   Genes: melB

48. Nicotinic acid uptake
   Nicotinate_C6H4NO2 [extra_organism] → Nicotinate_C6H4NO2 [cytosol]
   Genes: gapfilled

49. NMN_permease
   NMN_C11H14N2O8P [extra_organism] → NMN_C11H14N2O8P [cytosol]
   Genes: pnuC

50. o2 transport (diffusion)
   O2_O2 [extra_organism] ⇌ O2_O2 [cytosol]

51. succinate transport via proton symport (2 H)
   2 H_H [extra_organism] + Succinate_C4H4O4 [extra_organism] → 2 H_H [cytosol] + Succinate_C4H4O4 [cytosol]
   Genes: dctA

52. Succintate transport via proton symport (3 H)
   3 H_H [extra_organism] + Succinate_C4H4O4 [extra_organism] → 3 H_H [cytosol] + Succinate_C4H4O4 [cytosol]
   Genes: dcuA

53. Urea transport via facilitate diffusion
   Urea_CH4N2O [extra_organism] ⇌ Urea_CH4N2O [cytosol]
   Genes: YP2473

54. uridine transport in via proton symport
   H_H [extra_organism] + Uridine_C9H12N2O6 [extra_organism] → H_H [cytosol] + Uridine_C9H12N2O6 [cytosol]
   Genes: nupC1 or nupC2

55. xanthine reversible transport
   Xanthine_C5H4N4O2 [extra_organism] ⇌ Xanthine_C5H4N4O2 [cytosol]
   Genes: YP3918 or YP4014

Genes: gapfilled, manX1, manY, manZ, ptsH, ptsI, nanT, ansP3, gltP, dcuA, btuB, btuC2, btuD, fecB1, betT2, ptsG, nupC1, nupC2, cycA, focA, fruA, fruB, ptsA, dctA, glpF, mtr, trkH, lysP, YP3554, malE2, malF7, malG7, malF, malG, malK2, malE, melB, chaA, pnuC, pitA, actP, panF, putP2, putP4, sdaC2, sstT, YP3918, YP4014, YP2473